A drug

Properties:
* Formula: SO4. Zn. xH2O

Efficacy:
* Astringent (ophthalmic)

Name of this drug: Zinc sulfate (USP)
KEGG drug D06371
Also called: Zinc sulfate hydrate; Zinc sulfate (TN)

Classification:
* Anatomical Therapeutic Chemical (ATC) classification > A ALIMENTARY TRACT AND METABOLISM > A12 MINERAL SUPPLEMENTS > A12C OTHER MINERAL SUPPLEMENTS > A12CB Zinc > A12CB01 Zinc sulfate
* Anatomical Therapeutic Chemical (ATC) classification > B BLOOD AND BLOOD FORMING ORGANS > B05 BLOOD SUBSTITUTES AND PERFUSION SOLUTIONS > B05X I.V. SOLUTION ADDITIVES > B05XA Electrolyte solutions > B05XA18 Zinc sulfate
* Risk category of Japanese OTC drugs > Third-class OTC drugs > Inorganic and organic chemicals > Zinc sulfate

Comment:
* ATC code: A12CB01 B05XA18
* Chemical structure group: DG00138
* Product (DG00138): D01081<US> D06371<US>

Cross-references:
* PubChem: 47208028
* LigandBox: D06371
